L-arginine biosynthesis in Rhizorhabdus wittichii (strain DSM 6014 / CCUG 31198 / JCM 15750 / NBRC 105917 / EY 4224 / RW1) (Sphingomonas wittichii)

Class: Amino-acid biosynthesis

Sub-pathway: L-arginine from L-ornithine and carbamoyl phosphate
Step 1 of 3: Ornithine carbamoyltransferase, gene argF (Swit_1408), UniProt A5V656, EC 2.1.3.3
  carbamoyl phosphate + L-ornithine = L-citrulline + phosphate + H(+) [RHEA:19513]
  Location: Cytoplasm
  Function: Reversibly catalyzes the transfer of the carbamoyl group from carbamoyl phosphate (CP) to the N(epsilon) atom of ornithine (ORN) to produce L-citrulline.
  Evidence for the pathway: by sequence model
Step 2 of 3: Argininosuccinate synthase, gene argG (Swit_2970), UniProt A5VAK5, EC 6.3.4.5
  L-citrulline + L-aspartate + ATP = 2-(N(omega)-L-arginino)succinate + AMP + diphosphate + H(+) [RHEA:10932]
  Location: Cytoplasm
  Evidence for the pathway: by sequence model
Step 3 of 3: Argininosuccinate lyase, gene argH (Swit_2864), UniProt A5VAA0, EC 4.3.2.1
  2-(N(omega)-L-arginino)succinate = fumarate + L-arginine [RHEA:24020]
  Location: Cytoplasm
  Evidence for the pathway: by sequence model

Sub-pathway: N(2)-acetyl-L-ornithine from L-glutamate
Step 2 of 4: Acetylglutamate kinase, gene argB (Swit_2910), UniProt A5VAE6, EC 2.7.2.8
  N-acetyl-L-glutamate + ATP = N-acetyl-L-glutamyl 5-phosphate + ADP [RHEA:14629]
  Location: Cytoplasm
  Function: Catalyzes the ATP-dependent phosphorylation of N-acetyl-L-glutamate.
  Evidence for the pathway: by sequence model
